MNXR110353: S-adenosyl-L-methionine:daidzein 4'-O-methyltransferase

Reaction: S-adenosyl-L-homocysteine (MNXM1102167) + formononetin (MNXM1232) + H(+) (MNXM1) = daidzein (MNXM1227) + S-adenosyl-L-methionine (MNXM1363767)
Mass and charge balanced.
EC numbers: 2.1.1.212 (2,7,4'-trihydroxyisoflavanone 4'-O-methyltransferase); 2.1.1.46 (isoflavone 4'-O-methyltransferase)

The same reaction in each source database:
- KEGG R06564 (S-adenosyl-L-methionine:daidzein 4'-O-methyltransferase): Daidzein + S-Adenosyl-L-methionine <=> Formononetin + S-Adenosyl-L-homocysteine
- MetaCyc RXN-3542 (diadzein 4'-O-methyltransferase): S-adenosyl-L-methionine + daidzein => H+ + formononetin + S-adenosyl-L-homocysteine
- ModelSEED rxn04419 (S-adenosyl-L-methionine:isoflavone 4'-O-methyltransferase; R06564; diadzein 4'-O-methyltransferase): S-Adenosyl-L-methionine + Daidzein = S-Adenosyl-homocysteine + H+ + Formononetin
